FAM107B (Homo sapiens): relations recorded in Comparative Toxicogenomics Database
Gene-to-gene relations here were derived automatically, often by joining two papers through a shared chemical. They need not mean that one gene acts on the other.

FAM107B has its expression controlled by NOG [PMID 27188386]; TP53 [PMID 15016801].
FAM107B is affected by (-)-demecolcine [PMID 23649840]; 17beta-estradiol [PMID 21185374, 22574217]; 5-fluorouracil; Aflatoxin B2 alpha [PMID 30157460]; Arsenic [PMID 25304211]; Arsenic Trioxide [PMID 24356939]; BKM120 [PMID 36139627]; CGP 52608 [PMID 28238834]; Enterolactone [PMID 19167446]; Resveratrol [PMID 19167446]; Silver [PMID 26014281]; afimoxifene [PMID 21233418]; aflatoxin B1 [PMID 30157460]; all-trans-retinoic acid [PMID 20530235, 23830798, 33167477]; aristolochic acid A [PMID 33212167]; arsenite(3-) [PMID 22959463]; atrazine [PMID 22378314]; benzo[a]pyrene [PMID 24356939, 30157460]; benzo[a]pyrene diol epoxide I [PMID 19150397, 20018196]; benzo[e]pyrene [PMID 30157460]; bis(2-ethylhexyl) phthalate [PMID 31163220]; bisphenol A [PMID 29275510, 31601247]; bisphenol F [PMID 31601247]; caffeine [PMID 35688186]; calcitriol [PMID 16002434].
FAM107B is affected by carbamazepine [PMID 25979313]; cisplatin [PMID 27594783]; cobalt dichloride [PMID 19320972]; copper(II) sulfate [PMID 19549813]; coumestrol [PMID 19167446]; cyclophosphamide [PMID 24356939]; dicrotophos [PMID 28302478]; dorsomorphin [PMID 27188386]; estrogen [PMID 21233418]; fulvestrant [PMID 31601247]; glycidyl methacrylate [PMID 36641056]; hexachlorocyclohexane [PMID 24356939]; hydrogen peroxide [PMID 21179406]; leflunomide [PMID 28988120]; menadione [PMID 20044591]; methapyrilene [PMID 30157460]; paracetamol [PMID 21420995]; sodium arsenite [PMID 28595984, 34032870]; sotorasib [PMID 36139627]; temozolomide [PMID 31758290]; testosterone [PMID 33359661]; thapsigargin [PMID 22378314]; trametinib [PMID 36139627]; trichostatin A [PMID 24935251, 26272509, 27188386]; triclosan [PMID 30510588].
FAM107B is in a complex with RORA.